Organism: Jannaschia sp. CCS1
Source: RegPrecise 3
Regulator type: RNA regulatory element
Size: 1 genes in 1 operons
Method: comparative genomics reconstruction; positions are relative to the first gene's start codon

Regulated operons:
Operon metK
  Element: CTCCTCCACAACGGC... at -52 (score 59.5)
  metK (Jann_0706): S-adenosylmethionine synthetase (EC 2.5.1.6)

Regulon: SAM-SAH regulon
Biological process: Methionine metabolism
Effector: S-adenosylmethionine; S-adenosylhomocysteine
Regulator family: RF01727
Regulog: SAM-SAH - Rhodobacterales
